1,4-dihydroxy-2-naphthoate biosynthesis in Prochlorococcus marinus (strain MIT 9515)

Class: Quinol/quinone metabolism

Sub-pathway: 1,4-dihydroxy-2-naphthoate from chorismate
Step 2 of 7: 2-succinyl-5-enolpyruvyl-6-hydroxy-3-cyclohexene-1-carboxylate synthase, gene menD (P9515_06721), UniProt A2BVS0, EC 2.2.1.9
  isochorismate + 2-oxoglutarate + H(+) = 5-enolpyruvoyl-6-hydroxy-2-succinyl-cyclohex-3-ene-1-carboxylate + CO2 [RHEA:25593]
  Cofactors: Mg(2+), Mn(2+), thiamine diphosphate
  Evidence for the pathway: by sequence model
Step 7 of 7: 1,4-dihydroxy-2-naphthoyl-CoA hydrolase, gene P9515_02021, UniProt A2BUF0, EC 3.1.2.28
  1,4-dihydroxy-2-naphthoyl-CoA + H2O = 1,4-dihydroxy-2-naphthoate + CoA + H(+) [RHEA:26309]
  Evidence for the pathway: by sequence model
